Disease: Distal arthrogryposis
KEGG disease H00811
Category: Congenital malformation

Distal arthrogryposis (DA) is a distinct group of syndromes with congenital contractures primarily involving the hands and feet, which often is associated with abnormal facies. To date, 10 different DA syndromes have been characterized and classified. DA2A and DA2B are also referred to as Freeman-Sheldon syndrome and Sheldon-Hall syndrome, respectively. The most of causative genes have implicated proteins of the contractile apparatus of the fast-twitch myofibers.

Genes
- (DA1A, DA2B4) TPM2 (tropomyosin 2)
- (DA1B) MYBPC1 (myosin binding protein C1)
- (DA1C) MYL11 (myosin light chain 11)
- (DA2A, DA2B3) MYH3 (myosin heavy chain 3)
- (DA2B1) TNNI2 (troponin I2, fast skeletal type)
- (DA2B2) TNNT3 (troponin T3, fast skeletal type)
- (DA3, DA5) PIEZO2 (piezo type mechanosensitive ion channel component 2)
- (DA5D) ECEL1 (endothelin converting enzyme like 1)
- (DA7) MYH8 (myosin heavy chain 8)
- (DA9) FBN2 (fibrillin 2)
- (DA11) MET (MET proto-oncogene, receptor tyrosine kinase)
- (DA12) ADAMTS15 (ADAM metallopeptidase with thrombospondin type 1 motif 15)

Pathways
- Cytoskeleton in muscle cells (hsa04820)

Networks
- Cytoskeleton in muscle cells (nt06539)

Subgroups
- Freeman-Sheldon syndrome
- Sheldon-Hall syndrome
- Trismus-pseudocamptodactyly syndrome (DA7)
- Congenital contractural arachnodactyly (CCA/DA9)

Classification
- Human diseases in ICD-11 classification > 20 Developmental anomalies > Multiple developmental anomalies or syndromes > LD26  Syndromes with limb anomalies as a major feature
- Pathway-based classification of diseases > Cellular processes > nt06539  Cytoskeleton in muscle cells

Cross-references
- ICD-11: LD26.4Y
- MeSH: D001176
- OMIM: 108120 614335 619110 193700 601680 618435 618436 114300 108145 615065 620019 620545

References
- Stevenson DA et al. A new distal arthrogryposis syndrome characterized by plantar flexion contractures. Am J Med Genet A 140:2797-801 (2006) doi:10.1002/ajmg.a.31528
- Beals RK. The distal arthrogryposes: a new classification of peripheral contractures. Clin Orthop Relat Res 203-10 (2005)
- Toydemir RM and Bamshad MJ. Sheldon-Hall syndrome. Orphanet J Rare Dis 4:11 (2009) doi:10.1186/1750-1172-4-11
- Sung SS et al. Mutations in genes encoding fast-twitch contractile proteins cause distal arthrogryposis syndromes. Am J Hum Genet 72:681-90 (2003) PMID:12592607 [DA1A DA2B1]
- Gurnett CA et al. Myosin binding protein C1: a novel gene for autosomal dominant distal arthrogryposis type 1. Hum Mol Genet 19:1165-73 (2010) PMID:20045868 [DA1B]
- Chong JX et al. Mutations in MYLPF Cause a Novel Segmental Amyoplasia that Manifests as Distal Arthrogryposis. Am J Hum Genet 107:293-310 (2020) PMID:32707087 [DA1C]
- Sung SS et al. Mutations in TNNT3 cause multiple congenital contractures: a second locus for distal arthrogryposis type 2B. Am J Hum Genet 73:212-4 (2003) PMID:12865991 [DA2B2]
- Toydemir RM et al. Mutations in embryonic myosin heavy chain (MYH3) cause Freeman-Sheldon syndrome and Sheldon-Hall syndrome. Nat Genet 38:561-5 (2006) PMID:16642020 [DA2B3]
- Li S et al. Novel mutations in TPM2 and PIEZO2 are responsible for distal arthrogryposis (DA) 2B and mild DA in two Chinese families. BMC Med Genet 19:179 (2018) PMID:30285720 [DA2B4]
- McMillin MJ et al. Mutations in PIEZO2 cause Gordon syndrome, Marden-Walker syndrome, and distal arthrogryposis type 5. Am J Hum Genet 94:734-44 (2014) PMID:24726473 [DA3 DA5]
- McMillin MJ et al. Mutations in ECEL1 cause distal arthrogryposis type 5D. Am J Hum Genet 92:150-6 (2013) PMID:23261301 [DA5D]
- Toydemir RM et al. Trismus-pseudocamptodactyly syndrome is caused by recurrent mutation of MYH8. Am J Med Genet A 140:2387-93 (2006) PMID:17041932 [DA7]
- Putnam EA et al. Fibrillin-2 (FBN2) mutations result in the Marfan-like disorder, congenital contractural arachnodactyly. Nat Genet 11:456-8 (1995) PMID:7493032 [DA9]
- Zhou H et al. MET mutation causes muscular dysplasia and arthrogryposis. EMBO Mol Med 11:emmm.201809709 (2019) PMID:30777867 [DA11]
- Boschann F et al. Biallelic variants in ADAMTS15 cause a novel form of distal arthrogryposis. Genet Med 24:2187-2193 (2022) PMID:35962790 [DA12]
